Formation of the activated STAT92E dimer and transport to the nucleus

Organism: Drosophila melanogaster
Source: Reactome R-DME-209228

Part of: JAK/STAT pathway

Spatzle (SPZ) dimer binding leads to Toll (TL) receptor homodimerisation and activation.
Evidence (PubMed): 16794031

Steps in order, forming a cycle whose starting point here is arbitrary:

1. STAT92E binds to phosphorylated HOP and phosphorylated DOME
The phosphorylated residues on HOP and DOME form a docking site for the SH2 domains of STAT92E molecules and so a complex is formed involving these domains.
2 STAT92E [cytosol] + Phospho HOP:Phospho DOME:UPD:Phospho DOME:Phospho HOP [plasma membrane] => STAT92E:Phospho HOP:Phospho DOME:UPD:Phospho DOME:Phospho HOP:STAT92E [plasma membrane]
Where:
  Phospho HOP:Phospho DOME:UPD:Phospho DOME:Phospho HOP = complex of UPD, 2 Phospho HOP, 2 Phospho DOME
  UPD = any of OS (upd1), UPD2, UPD3
  Phospho HOP: with phosphorylated residue
  Phospho DOME: with O4'-phospho-L-tyrosine at 966
  STAT92E:Phospho HOP:Phospho DOME:UPD:Phospho DOME:Phospho HOP:STAT92E = complex of UPD, 2 STAT92E, 2 Phospho HOP, 2 Phospho DOME
Evidence (PubMed): 11825879
Follows, from another pathway: Phosphorylated HOP phosphorylates DOME (in Formation of the activated receptor complex); Phosphorylated STAT92E dimer is dephosphorylated by PTP61F isoform 1 (in Dephosphorylation by PTP61F phosphatases)
Next: step 2

2. STAT92E is phosphorylated by phosphorylated HOP
Tyr711 on STAT92E is phosphorylated by phosphorylated HOP tyrosine kinase.
2 ATP [cytosol] + STAT92E:Phospho HOP:Phospho DOME:UPD:Phospho DOME:Phospho HOP:STAT92E [plasma membrane] => 2 ADP [cytosol] + Phospho STAT92E:Phospho HOP:Phospho DOME:UPD:Phospho DOME:Phospho HOP:Phospho STAT92E [plasma membrane]
Enzyme or catalyst: STAT92E:Phospho HOP:Phospho DOME:UPD:Phospho DOME:Phospho HOP:STAT92E [plasma membrane], protein tyrosine kinase activity (active unit: Phospho HOP) (EC 2.7.10.2)
Where:
  Phospho STAT92E:Phospho HOP:Phospho DOME:UPD:Phospho DOME:Phospho HOP:Phospho STAT92E = complex of 2 Phospho STAT92E, UPD, 2 Phospho HOP, 2 Phospho DOME
  Phospho STAT92E: with O4'-phospho-L-tyrosine at 711
Evidence (PubMed): 8608596, 10823841, 16129580, 11825879
Next: step 3

3. Phosphorylated STAT92E dissociates from HOP and DOME and dimerises
After STAT92E is phosphorylated, it dissociates from phosphorylated HOP and phosphorylated DOME or the receptor complex. The now free phosphorylated STAT92E forms a dimer with another phosphorylated STAT92E molecule. These dimers are stabilised by the interaction between the SH2 domain of one molecule and the phospho Tyr of the other.
Phospho STAT92E:Phospho HOP:Phospho DOME:UPD:Phospho DOME:Phospho HOP:Phospho STAT92E [plasma membrane] => Phospho STAT92E dimer [cytosol] + Phospho HOP:Phospho DOME:UPD:Phospho DOME:Phospho HOP [plasma membrane]
Where:
  Phospho STAT92E dimer = complex of 2 Phospho STAT92E
Evidence (PubMed): 9671298, 10823841, 16129580
Next: step 1, step 4
Leads on, in another pathway, to: Phosphorylated STAT92E dimer is dephosphorylated by PTP61F isoform 1 (in Dephosphorylation by PTP61F phosphatases)

4. Phosphorylated STAT92E dimer transports from the cytosol to the nucleus
The phosphorylated STAT92E dimer is translocated to the nucleus.
Phospho STAT92E dimer [cytosol] => Phospho STAT92E dimer [nucleoplasm]
Evidence (PubMed): 10823841, 16129580, 16477645
Leads on, in another pathway, to: Phosphorylated STAT92E dimer is dephosphorylated by PTP61F isoform 2 (in STAT92E dimer dephosphorylated in the nucleus and transported to the cytosol); SU(VAR)2-10 binds to the phosphorylated STAT92E dimer and inhibits transcription (in Transcriptional repression by nuclear factors); STAT92E dimer dephosphorylated in the nucleus and transported to the cytosol; KEN dimer represses transcription (in Transcriptional repression by nuclear factors); Phosphorylated STAT92E dimer activates transcription (in JAK/STAT pathway)

Members (6): Stat92E, dome, hop, upd1, upd2, upd3